RHEA:75159: 5-methyl-UTP + NAD(+) = 5-methyl-UDP + NADP(+) + H(+)

Participants:
- 5-methyl-UTP [TTP(4−)]: CHEBI:63527; formula C10H13N2O15P3, charge -4; SMILES Cc1cn([C@@H]2O[C@H](COP(=O)([O-])OP(=O)([O-])OP(=O)([O-])[O-])[C@@H](O)[C@H]2O)c(=O)[nH]c1=O
- NAD(+) [NAD(1−)]: CHEBI:57540; formula C21H26N7O14P2, charge -1; SMILES NC(=O)c1ccc[n+]([C@@H]2O[C@H](COP(=O)([O-])OP(=O)([O-])OC[C@H]3O[C@@H](n4cnc5c(N)ncnc54)[C@H](O)[C@@H]3O)[C@@H](O)[C@H]2O)c1
- 5-methyl-UDP [TDP(3−)]: CHEBI:61417; formula C10H13N2O12P2, charge -3; SMILES Cc1cn([C@@H]2O[C@H](COP(=O)([O-])OP(=O)([O-])[O-])[C@@H](O)[C@H]2O)c(=O)[nH]c1=O
- NADP(+) [NADP(3−)]: CHEBI:58349; formula C21H25N7O17P3, charge -3; SMILES NC(=O)c1ccc[n+]([C@@H]2O[C@H](COP(=O)([O-])OP(=O)([O-])OC[C@H]3O[C@@H](n4cnc5c(N)ncnc54)[C@H](OP(=O)([O-])[O-])[C@@H]3O)[C@@H](O)[C@H]2O)c1
- H(+) [hydron]: CHEBI:15378; formula H, charge 1; SMILES [H+]
Reaction SMILES (left to right): CC1=CN([C@@H]2O[C@H](COP(=O)([O-])OP(=O)([O-])OP(=O)([O-])[O-])[C@@H](O)[C@H]2O)C(=O)NC1=O.NC(=O)C1=CC=C[N+]([C@@H]2O[C@H](COP(=O)([O-])OP(=O)([O-])OC[C@H]3O[C@@H](N4C=NC5=C4N=CN=C5N)[C@H](O)[C@@H]3O)[C@@H](O)[C@H]2O)=C1>>CC1=CN([C@@H]2O[C@H](COP(=O)([O-])OP(=O)([O-])[O-])[C@@H](O)[C@H]2O)C(=O)NC1=O.NC(=O)C1=CC=C[N+]([C@@H]2O[C@H](COP(=O)([O-])OP(=O)([O-])OC[C@H]3O[C@@H](N4C=NC5=C4N=CN=C5N)[C@H](OP(=O)([O-])[O-])[C@@H]3O)[C@@H](O)[C@H]2O)=C1.[H+]
Status: approved, chemically balanced.

Enzymes curated in Swiss-Prot (1 proteins, 1 organisms):
- Methanocaldococcus jannaschii (strain ATCC 43067 / DSM 2661 / JAL-1 / JCM 10045 / NBRC 100440) (Methanococcus jannaschii): MJ0917, Bifunctional NADP phosphatase/NAD kinase (Q58327; physiological direction left-to-right; experimental; PMID:16192277)

Literature: PMID:16192277
